Pathway figure: Biological roles of estrogen receptors
Paper: The Role of Estrogen Signaling Pathway and Targeted Therapy Exploration in Urological Tumors. Cunzhen Ma, et al. Int J Biol Sci. 2026;22(3). PMC12836535, F3
Text mining of the figure suggests these Homo sapiens genes: HIF1A, PTEN, CCND1, HOTAIR

Caption: Biological roles of estrogen receptors. Estrogen exerts different biological effects in prostate cancer, bladder cancer, and renal cancer through ERα, ERβ, and GPER, respectively. In prostate cancer, E2 activates the PI3K/AKT and MAPK/ERK pathways through ERα, which can promote cell proliferation and migration. It can also enhance inflammation and microenvironmental remodeling by upregulating the expression of IL-6 and TNF-α. ERβ, on the other hand, can inhibit the PI3K/AKT pathway through PTEN, reducing drug resistance, and activate FOXO3a to upregulate apoptosis-regulating genes, inducing cell apoptosis. In bladder cancer, ERβ activates the NF-κB signal to promote cell proliferation and can also recruit mast cells and T cells to affect tumor progression. GPER rapidly activates non-genomic signaling pathways, inhibiting Cyclin D1 and c-Fos, reducing proliferation and invasion. In renal cell carcinoma, E2 activates lncRNA HOTAIR and VEGF through ERβ, upregulating angiogenesis-related pathways, and can also regulate tumor stem cell phenotype (CSC) through related RNA, enhancing migration and self-renewal capabilities
